Ligand: Vegfc
Organism: Mus musculus
Protein name: Vascular endothelial growth factor C

Receptors in cell-cell communication lists:
Flt4 (Vascular endothelial growth factor receptor 3): listed by Baccin 2020, Cain 2020, CellChatDB v2, CellTalkDB, ConnectomeDB2025, Ding 2016, NicheNet v1, OmniPath ligrecextra, Skelly 2018, Yuzwa 2016; VEGF signalling; secreted signaling; KEGG: mmu04370; inferred from the human pair; stimulation; GrowthFactor; secreted ligand; curators' verdict: correct; PMID 16633338, 8617204, 12881528, 16530705, 27159393, 8700872, 12810700, 9435229, 24798152, 23878260, 11532940, 16336962
Kdr (Vascular endothelial growth factor receptor 2): listed by Baccin 2020, Cain 2020, CellChatDB v2, CellTalkDB, ConnectomeDB2025, Ding 2016, NicheNet v1, OmniPath ligrecextra, Skelly 2018, Yuzwa 2016; VEGF signalling; secreted signaling; KEGG: mmu04370; inferred from the human pair; stimulation; GrowthFactor; secreted ligand; curators' verdict: correct; PMID 16633338, 8617204, 11332691, 12810700, 8612600, 9435229, 11181169, 20145116
Nrp2 (Neuropilin-2): listed by Baccin 2020, Cain 2020, CellTalkDB, ConnectomeDB2025, LIANA mouse consensus, NicheNet v1, OmniPath ligrecextra, Skelly 2018, Yuzwa 2016; inferred from the human pair; stimulation; GrowthFactor; secreted ligand; curators' verdict: correct; PMID 22948112, 12613545, 16816121, 25752543, 16621967, 8612600
Itga9 (Integrin alpha-9): listed by Cain 2020, CellTalkDB, ConnectomeDB2025, LIANA mouse consensus, OmniPath ligrecextra, Skelly 2018, Yuzwa 2016; inferred from the human pair; PMID 15590642
Itgb1 (Integrin beta-1): listed by Cain 2020, CellTalkDB, ConnectomeDB2025, LIANA mouse consensus, OmniPath ligrecextra, Skelly 2018, Yuzwa 2016; inferred from the human pair; PMID 15590642
Vipr2 (Vasoactive intestinal polypeptide receptor 2): listed by Baccin 2020, Cain 2020, LIANA mouse consensus, NicheNet v1, OmniPath ligrecextra, Skelly 2018; stimulation; GrowthFactor; secreted ligand; curators' verdict: incorrect; PMID 12881528
Lyve1 (Lymphatic vessel endothelial hyaluronic acid receptor 1): listed by Cain 2020, LIANA mouse consensus, OmniPath ligrecextra, Skelly 2018; PMID 32196115
Flt1 (Vascular endothelial growth factor receptor 1): listed by Cain 2020, LIANA mouse consensus, Skelly 2018
Ccbe1 (Collagen and calcium-binding EGF domain-containing protein 1): listed by CellTalkDB, LIANA mouse consensus; PMID 27159393
Flt4+Kdr: listed by CellChatDB v2, LIANA mouse consensus; VEGF signalling; secreted signaling; PMID 16633339
Nrp1 (Neuropilin-1): listed by NicheNet v1, Yuzwa 2016; predicted
A0A0R4J0A4: listed by OmniPath ligrecextra; stimulation; PMID 32196115